Data on one enzyme class from the literature (BRENDA) (part 2 of 2)
Natural substrates and products in Rattus norvegicus: (gamma-L-glutamyl)-L-amino acid -> 5-oxoproline + L-amino acid [Oda 2009, Azumi 2009]
Substrates and products in Rattus norvegicus: 2-N-(5-L-glutamyl)L-lysine -> 5-oxoproline + L-lysine [Orlowski 1973]; 5-L-glutamyl-5-L-glutamyl-4-nitroanilide -> 5-oxoproline + 5-L-glutamyl-4-nitroanilide [Orlowski 1973]; 5-L-glutamyl-glycine -> 5-oxoproline + glycine (poor substrate) [Orlowski 1973, Meister 1981, Taniguchi 1978]; 5-L-glutamyl-L-5-L-glutamyl-L-4-nitroanilide -> 5-L-oxoproline + 5-L-glutamyl-L-p-nitroanilide [Orlowski 1973, Meister 1981, Orlowski 1971]; 5-L-glutamyl-L-6-N-benzyloxycarbonyl-L-lysine -> 5-oxoproline + L-6-N-benzyloxycarbonyl-L-lysine [Orlowski 1973]; 5-L-glutamyl-L-alpha-aminobutyrate -> 5-L-oxoproline + L-alpha-aminobutyrate [Orlowski 1973, Meister 1981, Taniguchi 1978, Orlowski 1971, Szweczuk 1975]; 5-L-glutamyl-L-amino acid -> 5-oxoproline + L-amino acid (product: i.e. 2-pyrrolidone-5-carboxylic acid) [Orlowski 1973, Meister 1981]; 5-L-glutamyl-L-glutamate -> 5-oxoproline + L-glutamate (poor substrate) [Orlowski 1973]; 5-L-glutamyl-L-glutamine -> 5-oxoproline + L-glutamine (best substrate) [Orlowski 1973, Meister 1981, Taniguchi 1978]; 5-L-glutamyl-L-leucine -> 5-oxoproline + L-leucine (poor substrate) [Orlowski 1973]; 5-L-glutamyl-L-methionine -> 5-oxoproline + L-methionine (best substrate) [Orlowski 1973]; alpha-N-(gamma-L-glutamyl)-L-lysine -> L-lysine + 5-oxo-L-proline [Orlowski 1973]; 5-L-(threo-4-methyl)glutamyl-L-2-aminobutyrate -> 3-methyl-5-oxoproline + L-alpha-aminobutyrate (model substrate, in vivo and in vitro) [Meister 1981]; 5-L-glutamyl-5-L-glutamyl-glycine -> 5-oxoproline + 5-L-glutamyl-glycine (high activity) [Meister 1981]; 5-L-glutamyl-5-L-glutamyl-L-alanine -> 5-oxoproline + 5-L-glutamyl-L-alanine (high activity) [Meister 1981]; 5-L-glutamyl-5-L-glutamyl-L-amino acid -> 5-oxoproline + 5-L-glutamyl-L-amino acid [Meister 1981, Taniguchi 1978]; 5-L-glutamyl-5-L-glutamyl-L-glutamate -> 5-oxoproline + 5-L-glutamyl-L-glutamate [Meister 1981, Taniguchi 1978]; 5-L-glutamyl-5-L-glutamyl-L-glutamine -> 5-oxoproline + 5-L-glutamyl-L-glutamine (high activity) [Meister 1981]; 5-L-glutamyl-5-L-glutamyl-L-leucine -> 5-oxoproline + 5-L-glutamyl-L-leucine [Meister 1981, Taniguchi 1978]; 5-L-glutamyl-5-L-glutamyl-L-lysine -> 5-oxoproline + 5-L-glutamyl-L-lysine [Meister 1981, Taniguchi 1978]; 5-L-glutamyl-5-L-glutamyl-L-phenylalanine -> 5-oxoproline + 5-L-glutamyl-L-phenylalanine [Meister 1981, Taniguchi 1978]; 5-L-glutamyl-5-L-glutamyl-L-proline -> 5-oxoproline + 5-L-glutamyl-L-proline [Meister 1981, Taniguchi 1978]; 5-L-glutamyl-5-L-glutamyl-L-threonine -> 5-oxoproline + 5-L-glutamyl-L-threonine (high activity) [Meister 1981]
Substrates and products in Rattus norvegicus: 5-L-glutamyl-5-L-glutamyl-L-tyrosine -> 5-oxoproline + 5-L-glutamyl-L-tyrosine [Meister 1981, Taniguchi 1978]; 5-L-glutamyl-5-L-glutamyl-L-valine -> 5-oxoproline + 5-L-glutamyl-L-valine [Meister 1981, Taniguchi 1978]; 5-L-glutamyl-cysteine -> 5-oxoproline + L-cysteine [Meister 1981]; 5-L-glutamyl-L-alanine -> 5-L-oxoproline + L-alanine [Meister 1981, Taniguchi 1978, Orlowski 1971]; 5-L-glutamyl-L-aspartate -> 5-oxoproline + L-aspartate [Meister 1981, Taniguchi 1978]; 5-L-glutamyl-L-cysteine -> 5-oxoproline + L-cysteine [Meister 1981]; 5-L-glutamyl-L-glutamate -> 5-oxoproline + L-glutamate [Meister 1981, Taniguchi 1978, Szweczuk 1975]; 5-L-glutamyl-L-isoleucine -> 5-oxoproline + L-isoleucine (very low activity) [Meister 1981]; 5-L-glutamyl-L-leucine -> 5-oxoproline + L-leucine (very low activity) [Meister 1981]; 5-L-glutamyl-L-methionine -> 5-oxoproline + L-methionine [Meister 1981, Taniguchi 1978]; 5-L-glutamyl-L-phenylalanine -> 5-oxoproline + L-phenylalanine (poor substrate) [Meister 1981, Taniguchi 1978, Orlowski 1971, Szweczuk 1975]; 5-L-glutamyl-L-proline -> 5-oxoproline + L-proline (very low activity) [Meister 1981]; 5-L-glutamyl-L-tyrosine -> 5-oxoproline + L-tyrosine (very low activity) [Meister 1981]; 5-L-glutamyl-L-valine -> 5-oxoproline + L-valine (very low activity) [Meister 1981]; 5-L-glutamyl-L-valine -> 5-oxoproline + L-valine (poor substrate) [Meister 1981]; 5-L-glutamyl-5-L-glutamyl-glycine -> 5-oxoproline + 5-L-glutamyl-glycine [Taniguchi 1978]; 5-L-glutamyl-5-L-glutamyl-L-alanine -> 5-oxoproline + 5-L-glutamyl-L-alanine [Taniguchi 1978]; 5-L-glutamyl-5-L-glutamyl-L-glutamine -> 5-oxoproline + 5-L-glutamyl-L-glutamine [Taniguchi 1978]; 5-L-glutamyl-5-L-glutamyl-L-threonine -> 5-oxoproline + 5-L-glutamyl-L-threonine [Taniguchi 1978]; 5-L-glutamyl-L-amino acid -> 5-oxoproline + L-amino acid (preferred substrates: 5-L-glutamyl-5-L-glutamyl-amino acids; product: i.e. 2-pyrrolidone-5-carboxylic acid) [Taniguchi 1978]; 5-L-glutamyl-glycine -> 5-oxoproline + glycine [Orlowski 1971]; 5-L-glutamyl-L-amino acid -> 5-oxoproline + L-amino acid [Orlowski 1971]; 5-L-glutamyl-L-glutamine -> 5-oxoproline + L-glutamine [Orlowski 1971]; 5-L-glutamyl-L-leucine -> 5-oxoproline + L-leucine [Orlowski 1971]; 5-L-glutamyl-L-amino acid -> 5-oxoproline + L-amino acid (stereospecific) [Szweczuk 1975]; 5-L-glutamyl-L-amino acid -> 5-oxoproline + L-amino acid (preferred substrates: 5-L-glutamyl-5-L-glutamyl-amino acids) [Szweczuk 1975]
Substrates and products in Rattus norvegicus: Nepsilon-(5-L-glutamyl)-L-lysine -> 5-oxoproline + L-lysine [Danson 2002]
Inhibitors (-) in Rattus norvegicus: 2-aminoglutaryl-L-1-aminobutyrate [Meister 1981, Orlowski 1971]; 4-hydroxymercuribenzoate (0.5 mM, 43% inhibition of isoenzyme with pI 5.1) [Taniguchi 1978]; cystamine (10 mM, 57% inhibition of isoenzyme with pI 5.1) [Taniguchi 1978]; gamma-glutamyl cysteine disulfide (10 mM, 64% inhibition of isoenzyme with pI 5.1) [Taniguchi 1978]
Ki in Rattus norvegicus: 0.46 mM for 2-aminoglutaryl-L-alpha-aminobutyrate [Meister 1981]
KM in Rattus norvegicus: 0.6 mM for 5-L-glutamyl-5-L-glutamyl-p-nitroanilide [Orlowski 1973]; 8 mM for 5-L-Glutamyl-L-alpha-aminobutyrate (isoenzyme B) [Orlowski 1973]; 10 mM for 5-L-Glutamyl-L-glutamine (isoenzyme B) [Orlowski 1973]; 12 mM for 5-L-Glutamyl-L-alpha-aminobutyrate (isoenzyme A) [Orlowski 1973]; 18 mM for 5-L-Glutamyl-L-glutamine (isoenzyme A) [Orlowski 1973]; 100 mM for alpha-N-(gamma-L-glutamyl)-L-lysine (isoenzyme A) [Orlowski 1973]; 6 mM for 5-L-Glutamyl-L-alpha-aminobutyrate (isoenzyme with pI 5.1, in extract, Km increases 4-10fold during purification) [Meister 1981]; 6.6 mM for 5-L-Glutamyl-L-alpha-aminobutyrate (isoenzyme with pI 4.6) [Meister 1981]
Specific activity in Rattus norvegicus: 8.9 µmol/min/mg (isoenzyme B, substrate 5-L-glutamyl-5-L-glutamyl-p-nitroanilide) [Orlowski 1973]; 9.7 µmol/min/mg (isoenzyme B, substrate 5-L-glutamyl-L-alpha-aminobutyrate) [Orlowski 1973]; 38 µmol/min/mg (isoenzyme A, substrate 5-L-glutamyl-L-alpha-aminobutyrate) [Orlowski 1973]; 40 µmol/min/mg (isoenzyme A, substrate 5-L-glutamyl-5-L-glutamyl-p-nitroanilide) [Orlowski 1973]; 158 µmol/min/mg (pI 4.6 isoenzyme) [Meister 1981]; 181 µmol/min/mg (pI 5.1 isoenzyme) [Meister 1981]; spectrometric assay [Danson 2002]
Localisation in Rattus norvegicus: cytoplasm [Orlowski 1973, Meister 1981, Taniguchi 1978, Orlowski 1971, Szweczuk 1975, Azumi 2009]
Source tissue in Rattus norvegicus: brain [Orlowski 1973]; kidney [Orlowski 1973, Meister 1981, Taniguchi 1978, Oda 2009]; liver [Orlowski 1973, Orlowski 1971, Szweczuk 1975, Oda 2009]; intestine [Orlowski 1971]; lung [Orlowski 1971]; brain (low activity) [Szweczuk 1975]; erythrocyte [Szweczuk 1975]; kidney (very high activity) [Szweczuk 1975]; tissue distribution [Szweczuk 1975]; hepatocyte [Oda 2009]; renal tubule [Oda 2009]; ER-1 cell (ER-1-24h, ER-1-1M cell produced) [Azumi 2009]; ERpP cell [Azumi 2009]
Subunits in Rattus norvegicus: monomer (1 * 27000, SDS-PAGE) [Meister 1981]; homodimer [Azumi 2009]
Molecular weight in Rattus norvegicus: 27500 Da (gel filtration) [Orlowski 1973]; 27000 Da (1 * 27000, SDS-PAGE) [Meister 1981]; amino acid analysis [Taniguchi 1978]
pH optimum in Rattus norvegicus: 7.5-8 [Orlowski 1973, Meister 1981, Taniguchi 1978]; two isozymic forms of different pI-values: pI 4.6 and 5.1 [Meister 1981, Taniguchi 1978]
pH range in Rattus norvegicus: 6-9.5 (approx. half-maximal activity at pH 6 and 9.5) [Taniguchi 1978]
Storage in Rattus norvegicus: 0°C, pI 4.6-isoform, at least 2 months [Meister 1981]; 0°C, pI 5.1-isoform, 3 weeks, 30% loss of activity [Meister 1981]
Cloning in Rattus norvegicus: an ERpP cDNA library is constructed from mRNAs derived from ERpP cells [Azumi 2009]
Purification in Rattus norvegicus: immunologically identical isoenzymes A and B, ammonium sulfate, gel filtration, carboxymethylcellulose, DEAE-cellulose [Orlowski 1973]; isoenzyme with pI 5.1: ammonium sulfate, heat, Sephadex G-75, DEAE-cellulose, thiol-Sepharose 4B, isoenzyme with pI 4.6: ammonium sulfate, heat, CM-cellulose, Sephadex G-75, DEAE-cellulose, ioselectric focusing, gel filtration [Meister 1981]
Substrates and products in Arabidopsis thaliana: gamma-glutamyl-Cys + H2O -> 5-oxoproline + L-cysteine (assay at 30°C, pH 8.0, 60 min, 48 microl substrate, reaction stopped with 6 microl HCl) [Ohkama-Ohtsu 2008]; 5-L-glutamyl-L-alanine -> 5-oxoproline + L-alanine (low activity compared to glutathione) [Kumar 2015, Paulose 2013]; glutathione -> 5-oxoproline + L-Cys-Gly [Kumar 2015, Paulose 2013]; no significant activity towards gamma-Glu-Cys [Kumar 2015]
KM in Arabidopsis thaliana: 1.7 mM for glutathione (isoform GGCT2;2, at pH 8.0 and 37°C) [Kumar 2015]; 4.96 mM for glutathione (isoform GGCT2;3, at pH 8.0 and 37°C) [Kumar 2015]
kcat in Arabidopsis thaliana: 0.113 s-1 for glutathione (isoform GGCT2;3, at pH 8.0 and 37°C) [Kumar 2015]; 0.64 s-1 for glutathione (isoform GGCT2;2, at pH 8.0 and 37°C) [Kumar 2015]
kcat/KM in Arabidopsis thaliana: 0.023 mM-1 s-1 for glutathione (isoform GGCT2;3, at pH 8.0 and 37°C) [Kumar 2015]; 0.378 mM-1 s-1 for glutathione (isoform GGCT2;2, at pH 8.0 and 37°C) [Kumar 2015]
Function in Arabidopsis thaliana: metabolism (isoform GGCT2;1 participates in the cellular response to arsenic via glutathione degradation. The enzyme ensures sufficient glutathione turnover during abiotic stress by recycling L-Glu. Enzyme overexpression provides enhanced arsenite tolerance in Arabidopsis and decreases nitrogen requirement under arsenite toxicity) [Paulose 2013]
Expression in Arabidopsis thaliana: up-regulated (the enzyme is upregulated after 0.025 mM arsenite treatment) [Paulose 2013]
Localisation in Arabidopsis thaliana: cytoplasm [Ohkama-Ohtsu 2008]
Source tissue in Arabidopsis thaliana: seedling [Ohkama-Ohtsu 2008]; flower [Paulose 2013]; meristem [Paulose 2013]; root [Paulose 2013]; sepal [Paulose 2013]; vascular tissue [Paulose 2013]
pH optimum in Arabidopsis thaliana: 8 (assay at) [Ohkama-Ohtsu 2008]
Temperature optimum in Arabidopsis thaliana: 30 °C (assay at) [Ohkama-Ohtsu 2008]
Cloning in Arabidopsis thaliana: expressed in Escherichia coli BL21 pLys2(DE3) cells [Kumar 2015]; expressed in Saccharomyces cerevisiae strain HD9 [Paulose 2013]
Purification in Arabidopsis thaliana: Ni-NTA column chromatography and Superdex 200 gel filtration [Kumar 2015]
Substrates and products in Ovis aries: 5-L-glutamyl-glycine -> 5-oxoproline + glycine [Orlowski 1969, Orlowski 1971]; 5-L-glutamyl-L-5-L-glutamyl-L-4-nitroanilide -> 5-L-oxoproline + 5-L-glutamyl-L-p-nitroanilide (best substrate) [Orlowski 1969, Orlowski 1971]; 5-L-glutamyl-L-alanine -> 5-L-oxoproline + L-alanine [Orlowski 1969, Orlowski 1971]; 5-L-glutamyl-L-alpha-aminobutyrate -> 5-L-oxoproline + L-alpha-aminobutyrate [Orlowski 1969, Bridges 1980, Orlowski 1971, Griffith 1977]; 5-L-glutamyl-L-amino acid -> 5-oxoproline + L-amino acid (no activity with LD-, DD- and DL-isomers of 5-L-glutamyl-5-L-glutamyl-4-nitroanilide; product: i.e. 2-pyrrolidone-5-carboxylic acid) [Orlowski 1969]; 5-L-glutamyl-L-amino acid -> 5-oxoproline + L-amino acid (no activity with: glutathione, i.e. gamma-L-glutamyl-L-cysteinylglycine; product: i.e. 2-pyrrolidone-5-carboxylic acid) [Orlowski 1969]; 5-L-glutamyl-L-amino acid -> 5-oxoproline + L-amino acid (no activity with: 5-glutamyl-4-nitroanilide; product: i.e. 2-pyrrolidone-5-carboxylic acid) [Orlowski 1969]; 5-L-glutamyl-L-glutamine -> 5-oxoproline + L-glutamine [Orlowski 1969, Orlowski 1971]; 5-L-glutamyl-S-methyl-L-cysteine -> 5-oxoproline + S-methyl-L-cysteine [Orlowski 1969, Orlowski 1971]; 5-L-(threo-4-methyl)glutamyl-L-2-aminobutyrate -> 3-methyl-5-oxoproline + L-alpha-aminobutyrate [Bridges 1980]; 5-L-glutamyl-L-amino acid -> 5-oxoproline + L-amino acid (product: i.e. 2-pyrrolidone-5-carboxylic acid) [Bridges 1980]; 5-L-glutamyl-L-amino acid -> 5-oxoproline + L-amino acid (no activity with L-glutamine) [Orlowski 1971]; 5-L-glutamyl-L-amino acid -> 5-oxoproline + L-amino acid (no activity with L-glutamyl-beta-alanine, L-glutamyl-3-aminoisobutyrate) [Orlowski 1971]; 5-L-glutamyl-L-leucine -> 5-oxoproline + L-leucine [Orlowski 1971]; 5-L-glutamyl-L-phenylalanine -> 5-oxoproline + L-phenylalanine (poor substrate) [Orlowski 1971]; 5-L-glutamyl-L-amino acid -> 5-oxoproline + L-amino acid (no activity with D-glutamyl-2-aminobutyrate, L-(3-methyl)glutamyl-2-aminobutyrate, 3-aminoglutaryl-2-aminobutyrate, L-5-(N-methyl)glutamyl-2-aminobutyrate, 5-(5-methyl)glutamyl-2-aminobutyrate) [Griffith 1977]
Inhibitors (-) in Ovis aries: 2-aminoglutaryl-L-1-aminobutyrate [Bridges 1980, Orlowski 1971]; 2-aminoglutaryl-L-1-aminobutyrate (8 mM, 96% inhibition) [Griffith 1977]; 5-D-glutamyl-L-2-aminobutyrate (8 mM, 69% inhibition) [Griffith 1977]
Ki in Ovis aries: 0.6 mM for 2-aminoglutaryl-L-alpha-aminobutyrate [Bridges 1980]
Localisation in Ovis aries: cytoplasm [Orlowski 1969, Orlowski 1971]
Source tissue in Ovis aries: brain [Orlowski 1969, Bridges 1980, Griffith 1977]
pH optimum in Ovis aries: 7.8-8.2 [Orlowski 1969]; 7.8-8.2 (borate buffer) [Orlowski 1971]
Storage in Ovis aries: -20°C, stable [Orlowski 1969]; 0°C, at least 1 month [Orlowski 1969, Orlowski 1971]
Natural substrates and products in Musca domestica: gamma-L-glutamyl-L-amino acid -> 5-oxoproline + L-amino acid (involved in sclerotization process of white pupae) [Bodnaryk 1973]
Substrates and products in Musca domestica: 5-L-glutamyl-L-5-L-glutamyl-L-4-nitroanilide -> 5-L-oxoproline + 5-L-glutamyl-L-p-nitroanilide (25% as effective as 5-L-glutamyl-L-phenylalanine) [Bodnaryk 1973]; 5-L-glutamyl-L-5-L-glutamyl-L-4-nitroanilide -> 5-L-oxoproline + 5-L-glutamyl-L-p-nitroanilide (no activity with D-glutamyl-isomer) [Bodnaryk 1973]; 5-L-glutamyl-L-amino acid -> 5-oxoproline + L-amino acid (no activity with L-glutamine) [Bodnaryk 1973]; 5-L-glutamyl-L-amino acid -> 5-oxoproline + L-amino acid (no activity with: glutathione, i.e. gamma-L-glutamyl-L-cysteinylglycine) [Bodnaryk 1973]; 5-L-glutamyl-L-amino acid -> 5-oxoproline + L-amino acid (no activity with L-glutamyl-L-glutamyl-L-phenylalanine and L-glutamyl-L-glutamyl-1-naphthylamide) [Bodnaryk 1973]; 5-L-glutamyl-L-amino acid -> 5-oxoproline + L-amino acid (no activity with: alpha-L-glutamyl-glycine, alpha-L-glutamyl-L-alanine, alpha-L-glutamyl-L-tyrosine, alpha-L-glutamyl-2-naphthylamide, alpha-L-glutamyl-4-methoxy-2-beta-naphthylamide) [Bodnaryk 1973]; 5-L-glutamyl-L-methionine -> 5-oxoproline + L-methionine (70% as effective as L-glutamyl-L-phenylalanine) [Bodnaryk 1973]; 5-L-glutamyl-L-phenylalanine -> 5-oxoproline + L-phenylalanine (best substrate) [Bodnaryk 1973]; 5-L-glutamyl-L-valine -> 5-oxoproline + L-valine (10% as effective as 5-L-glutamyl-L-phenylalanine) [Bodnaryk 1973]
KM in Musca domestica: 2.94 mM for 5-L-Glutamyl-L-phenylalanine [Bodnaryk 1973]
Specific activity in Musca domestica: 70.7 µmol/min/mg [Bodnaryk 1973]
Localisation in Musca domestica: cytoplasm [Bodnaryk 1973]
Source tissue in Musca domestica: pupa [Bodnaryk 1973]
Molecular weight in Musca domestica: 30000 Da (gel filtration) [Bodnaryk 1973]
pH optimum in Musca domestica: 7.1-7.3 [Bodnaryk 1973]
pH range in Musca domestica: 6.5-8.1 (approx. half-maximal activity at pH 6.5 and 8.1) [Bodnaryk 1973]
Purification in Musca domestica: ammonium sulfate, Sephadex G-75, DEAE-cellulose, hydroxylapatite [Bodnaryk 1973]
Substrates and products in Ralstonia solanacearum: glutathione -> 5-oxoproline + L-Cys-Gly [Fujiwara 2016]
Activators (+) in Ralstonia solanacearum: thioredoxin (the enzyme is activated by 0.008 mM thioredoxin) [Fujiwara 2016]
KM in Ralstonia solanacearum: 2.11 mM for glutathione (at pH 8.0 and 37°C) [Fujiwara 2016]
kcat in Ralstonia solanacearum: 52.8 s-1 for glutathione (at pH 8.0 and 37°C) [Fujiwara 2016]
kcat/KM in Ralstonia solanacearum: 25.2 mM-1 s-1 for glutathione (at pH 8.0 and 37°C) [Fujiwara 2016]
Subunits in Ralstonia solanacearum: x * 50000, SDS-PAGE [Fujiwara 2016]
Molecular weight in Ralstonia solanacearum: 50000 Da (x * 50000, SDS-PAGE) [Fujiwara 2016]
Cloning in Ralstonia solanacearum: expressed in Escherichia coli Rosetta gami B (DE3) cells [Fujiwara 2016]
Purification in Ralstonia solanacearum: Ni-NTA affinity column chromatography [Fujiwara 2016]
Substrates and products in Mus musculus: 5-L-(threo-4-methyl)glutamyl-L-2-aminobutyrate -> 3-methyl-5-oxoproline + L-alpha-aminobutyrate (model substrate, in vivo and in vitro) [Meister 1981, Bridges 1980]; 5-L-glutamyl-L-alpha-aminobutyrate -> 5-L-oxoproline + L-alpha-aminobutyrate [Meister 1981, Bridges 1980, Orlowski 1971]; 5-L-glutamyl-L-amino acid -> 5-oxoproline + L-amino acid (product: i.e. 2-pyrrolidone-5-carboxylic acid) [Meister 1981, Bridges 1980]; 5-L-(threo-2-methyl)glutamyl-L-alpha-aminobutyrate -> ? [Bridges 1980]; 5-L-glutamyl-L-amino acid -> 5-oxoproline + L-amino acid [Orlowski 1971]
KM in Mus musculus: 5 mM for 5-L-(threo-2-methyl)glutamyl-L-alpha-aminobutyrate [Bridges 1980]
Source tissue in Mus musculus: kidney [Meister 1981, Bridges 1980]; liver [Bridges 1980, Orlowski 1971]; intestine [Orlowski 1971]; lung [Orlowski 1971]; skin [Orlowski 1971]
Substrates and products in Sus scrofa: 5-(4-methyl)glutamyl-L-2-aminobutyrate -> 3-methyl-5-oxoproline + L-alpha-aminobutyrate (substrate analog, 90% as effective as 5-glutamyl-L-2-aminobutyrate) [Szweczuk 1975]; 5-glutamyl-glutathione -> 5-oxoproline + glutathione [Szweczuk 1975]; 5-L-glutamyl-1-naphthylamide -> 5-oxoproline + naphthylamine (best substrate) [Szweczuk 1975]; 5-L-glutamyl-L-alpha-aminobutyrate -> 5-L-oxoproline + L-alpha-aminobutyrate [Szweczuk 1975]; 5-L-glutamyl-L-amino acid -> 5-oxoproline + L-amino acid (stereospecific) [Szweczuk 1975]; 5-L-glutamyl-L-amino acid -> 5-oxoproline + L-amino acid (no activity with L-glutamine) [Szweczuk 1975]; 5-L-glutamyl-L-amino acid -> 5-oxoproline + L-amino acid (highly specific for 5-L-glutamyl peptides) [Szweczuk 1975]; 5-L-glutamyl-L-glutamate -> 5-oxoproline + L-glutamate [Szweczuk 1975]; 5-L-glutamyl-L-phenylalanine -> 5-oxoproline + L-phenylalanine (poor substrate) [Szweczuk 1975]
Localisation in Sus scrofa: cytoplasm [Szweczuk 1975]
Source tissue in Sus scrofa: liver [Szweczuk 1975]
Natural substrates and products in Carica papaya: N-terminal pyroglutamate formation is a posttranslational event in the processing of bioactive neuropeptides such as thyrotropin-releasing hormone and neurotensin during their maturation in the secretory pathway. The enzyme also catalyzes N-terminal glutamate cyclization [Schilling 2004]
Substrates and products in Carica papaya: Gln-2-naphthylamide -> pyroglutamyl-2-naphthylamide + NH3 [Schilling 2004]; Glu-2-naphthylamide -> ? [Schilling 2004]
pH optimum in Carica papaya: 6 (cyclization of Glu) [Schilling 2004]; 8 (cyclization of Gln) [Schilling 2004]
pH range in Carica papaya: 5.4-7.5 (pH 5.4: about 85% of maximal activity, pH 7.5: about 50% of maximal activity, cyclization of Glu) [Schilling 2004]; 7-8 (pH 7.0: about 60% of maximal activity, pH 8.0: optimum, cyclization of Gln) [Schilling 2004]
Substrates and products in Nicotiana tabacum: 5-L-glutamyl-L-amino acid -> 5-oxoproline + L-amino acid (product: i.e. 2-pyrrolidone-5-carboxylic acid) [Steinkamp 1987]; 5-L-glutamyl-L-cysteine -> 5-oxoproline + L-cysteine [Steinkamp 1987]; 5-L-glutamyl-L-methionine -> 5-oxoproline + L-methionine (highly specific for, no activity with D-glutamyl-L-methionine) [Steinkamp 1987]
Localisation in Nicotiana tabacum: cytoplasm [Steinkamp 1987]
Source tissue in Nicotiana tabacum: cell suspension culture [Steinkamp 1987]
Temperature optimum in Nicotiana tabacum: 35 °C [Steinkamp 1987]
Substrates and products in Rattus norvegicus Sprague-Dawley: 5-L-glutamyl-L-5-L-glutamyl-L-4-nitroanilide -> 5-L-oxoproline + 5-L-glutamyl-L-p-nitroanilide [Orlowski 1973]; 5-L-glutamyl-L-alpha-aminobutyrate -> 5-L-oxoproline + L-alpha-aminobutyrate [Orlowski 1973]; 5-L-glutamyl-L-amino acid -> 5-oxoproline + L-amino acid (product: i.e. 2-pyrrolidone-5-carboxylic acid) [Orlowski 1973]; 5-L-glutamyl-L-glutamine -> 5-oxoproline + L-glutamine (best substrate) [Orlowski 1973]; 5-L-glutamyl-L-methionine -> 5-oxoproline + L-methionine (best substrate) [Orlowski 1973]
Substrates and products in Rattus norvegicus Holtzman: 5-L-glutamyl-5-L-glutamyl-glycine -> 5-oxoproline + 5-L-glutamyl-glycine [Taniguchi 1978]; 5-L-glutamyl-5-L-glutamyl-L-alanine -> 5-oxoproline + 5-L-glutamyl-L-alanine [Taniguchi 1978]; 5-L-glutamyl-5-L-glutamyl-L-amino acid -> 5-oxoproline + 5-L-glutamyl-L-amino acid [Taniguchi 1978]; 5-L-glutamyl-5-L-glutamyl-L-glutamine -> 5-oxoproline + 5-L-glutamyl-L-glutamine [Taniguchi 1978]; 5-L-glutamyl-L-amino acid -> 5-oxoproline + L-amino acid (preferred substrates: 5-L-glutamyl-5-L-glutamyl-amino acids; product: i.e. 2-pyrrolidone-5-carboxylic acid) [Taniguchi 1978]
Inhibitors (-) in Cavia porcellus: 2-aminoglutaryl-L-1-aminobutyrate [Orlowski 1971]
Source tissue in Cavia porcellus: intestine [Orlowski 1971]; liver [Orlowski 1971]; lung [Orlowski 1971]; skin [Orlowski 1971]
Substrates and products in Bos taurus: Nepsilon-(5-L-glutamyl)-L-lysine -> 5-oxoproline + L-lysine [Danson 2002]
Specific activity in Bos taurus: spectrometric assay [Danson 2002]

Enzyme: EC 4.3.2.9: gamma-glutamylcyclotransferase.
Protein in Rattus norvegicus: Sprague-Dawley [Orlowski 1973]; studied in [Meister 1981, Orlowski 1971, Danson 2002, Azumi 2009]; Holtzman [Taniguchi 1978]; female Wistar [Szweczuk 1975]; adult male Wistar rat [Oda 2009]
Names used in Rattus norvegicus: gamma-glutamyl cyclotransferase [Oda 2009, Azumi 2009]; protein C7orf24 [Oda 2009, Azumi 2009]; GGCT [Azumi 2009]
Protein in Arabidopsis thaliana: ggt1-1/ggt4-1 mutants [Ohkama-Ohtsu 2008]; studied in [Kumar 2015, Paulose 2013]
Names used in Arabidopsis thaliana: gamma-glutamyl cyclotransferase [Ohkama-Ohtsu 2008, Paulose 2013]; gamma-glutamyl cyclotransferases [Kumar 2015]; GGCT [Kumar 2015]; GGCT2;2 (isoform) [Kumar 2015]; GGCT2;3 (isoform) [Kumar 2015]; GGCT2;1 (isoform) [Paulose 2013]
Protein in Ovis aries: studied in [Orlowski 1969, Bridges 1980, Orlowski 1971, Griffith 1977]
Protein in Musca domestica: house fly [Bodnaryk 1973]
Protein in Ralstonia solanacearum: studied in [Fujiwara 2016]
Names used in Ralstonia solanacearum: gamma-glutamyl cyclotransferase [Fujiwara 2016]; GGCT [Fujiwara 2016]; RipAY [Fujiwara 2016]; RSp1022 [Fujiwara 2016]
Protein in Mus musculus: studied in [Meister 1981, Bridges 1980, Orlowski 1971]
Protein in Sus scrofa: studied in [Szweczuk 1975]
Protein in Carica papaya: studied in [Schilling 2004]
Protein in Nicotiana tabacum: tobacco, cv. Samsun [Steinkamp 1987]
Protein in Rattus norvegicus Sprague-Dawley: Sprague-Dawley [Orlowski 1973]
Protein in Rattus norvegicus Holtzman: Holtzman [Taniguchi 1978]
Protein in Cavia porcellus: guinea pig [Orlowski 1971]
Protein in Bos taurus: studied in [Danson 2002]

References:
[Steinkamp 1987] Steinkamp, R.; Schweihofen, B.; Rennenberg, H. gamma-Glutamylcyclotransferase in tobacco suspension cultures: catalytic properties and subcellular localization (1987), Physiol. Plant., 69, 499-503.
[Orlowski 1969] Orlowski, M.; Richman, P.G.; Meister, A. Isolation and properties of gamma-L-glutamylcyclotransferase from human brain (1969), Biochemistry, 8, 1048-1055.
[Orlowski 1973] Orlowski, M.; Meister, A. gamma-Glutamyl cyclotransferase. Distribution, isozymic forms, and specificity (1973), J. Biol. Chem., 248, 2836-2844.
[Meister 1981] Meister, A. gamma-Glutamylcyclotransferase from rat kidney (1981), Methods Enzymol., 113, 428-445.
[Taniguchi 1978] Taniguchi, N.; Meister, A. gamma-Glutamyl cyclotransferase from rat kidney. Sulfhydryl groups and isolation of a stable form of the enzyme (1978), J. Biol. Chem., 253, 1799-1806.
[Bridges 1980] Bridges, R.J.; Griffith, O.W.; Meister, A. L-gamma-(threo-beta-methyl)glutamyl-L-alpha-aminobutyrate, a selective substrate of alpha-glutamyl cyclotransferase (1980), J. Biol. Chem., 255, 10787-10792.
[Orlowski 1971] Orlowski, M.; Meister, A. Enzymology of pyrrolidone carboxylic acid (1971), The Enzymes, 3rd Ed. (Boyer, P. D. , ed. ), 4, 123-151.
[Szweczuk 1975] Szweczuk, A.; Connell, G.E. Specificity of gamma-glutamyl cyclotransferase (1975), Can. J. Biochem., 53, 706-712.
[Griffith 1977] Griffith, O.W.; Meister, A. Selective inhibition of gamma-glutamyl-cycle enzymes by substrate analogs (1977), Proc. Natl. Acad. Sci. USA, 74, 3330-3334.
[Bodnaryk 1973] Bodnaryk, R.P.; McGirr, L. Purification, properties and function of a unique gamma-glutamyl cyclotransferase from the housefly, Musca domestica (1973), Biochim. Biophys. Acta, 315, 352-362.
[Danson 2002] Danson, J.W.; Trawick, M.L.; Cooper, A.J. Spectrophotometric assays for L-lysine alpha-oxidase and gamma-glutamylamine cyclotransferase (2002), Anal. Biochem., 303, 120-130.
[Schilling 2004] Schilling, S.; Hoffmann, T.; Manhart, S.; Hoffmann, M.; Demuth, H.U. Glutaminyl cyclases unfold glutamyl cyclase activity under mild acid conditions (2004), FEBS Lett., 563, 191-196.
[Ohkama-Ohtsu 2008] Ohkama-Ohtsu, N.; Oikawa, A.; Zhao, P.; Xiang, C.; Saito, K.; Oliver, D.J. A gamma-glutamyl transpeptidase-independent pathway of glutathione catabolism to glutamate via 5-oxoproline in Arabidopsis (2008), Plant Physiol., 148, 1603-1613.
[Oda 2009] Oda, K.; Makino, S.; Masuda, C.; Yoshiki, T.; Kitamura, Y.; Takata, K.; Yanagisawa, D.; Taniguchi, T.; Tooyama, I. The mRNA distribution of C7orf24, a gamma-glutamyl cyclotransferase, in rat tissues (2009), J. Histochem. Cytochem., 57, 1121-1126.
[Azumi 2009] Azumi, K.; Ikeda, Y.; Takeuchi, T.; Nomura, T.; Sabau, S.; Hamada, J.; Okada, F.; Hosokawa, M.; Yokosawa, H. Localization and characterization of gamma-glutamyl cyclotransferase in cancer cells (2009), Mol. Med. Rep., 2, 385-391.
[Kumar 2015] Kumar, S.; Kaur, A.; Chattopadhyay, B.; Bachhawat, A.K. Defining the cytosolic pathway of glutathione degradation in Arabidopsis thaliana: role of the ChaC/GCG family of gamma-glutamyl cyclotransferases as glutathione-degrading enzymes and AtLAP1 as the Cys-Gly peptidase (2015), Biochem. J., 468, 73-85.
[Fujiwara 2016] Fujiwara, S.; Kawazoe, T.; Ohnishi, K.; Kitagawa, T.; Popa, C.; Valls, M.; Genin, S.; Nakamura, K.; Kuramitsu, Y.; Tanaka, N.; Tabuchi, M. RipAY, a plant pathogen effector protein exhibits robust gamma-glutamyl cyclotransferase activity when stimulated by eukaryotic thioredoxins (2016), J. Biol. Chem., 291, 6813-6830.
[Paulose 2013] Paulose, B.; Chhikara, S.; Coomey, J.; Jung, H.I.; Vatamaniuk, O.; Dhankher, O.P. A gamma-glutamyl cyclotransferase protects Arabidopsis plants from heavy metal toxicity by recycling glutamate to maintain glutathione homeostasis (2013), Plant Cell, 25, 4580-4595.